MNXR121167: long-chain-acyl-CoA dehydrogenase

Reaction: (7Z)-tetradecenoyl-CoA + an oxidized electron-transfer flavoprotein = (2E,7Z)-tetradecadienoyl-CoA + a reduced electron-transfer flavoprotein
Not balanced or not checked.
Compounds:
- (7Z)-tetradecenoyl-CoA (MNXM1102104; chebi:232643), C35H56N7O17P3S, charge -4, SMILES CCCCCC/C=C\CCCCCC(=O)SCCNC(=O)CCNC(=O)[C@H](O)C(C)(C)COP(=O)([O-])OP(=O)([O-])OC[C@H]1O[C@@H](N2C=NC3=C2N=CN=C3N)[C@H](O)[C@@H]1OP(=O)([O-])[O-]
- an oxidized electron-transfer flavoprotein (MNXM53428; metacycM:ETF-Oxidized), C13H10N4O2*, charge -1, SMILES [*]CN1C2=CC(C)=C(C)C=C2N=C2C(=O)[N-]C(=O)N=C21
- (2E,7Z)-tetradecadienoyl-CoA (MNXM163954; chebi:232680), C35H54N7O17P3S, charge -4, SMILES CCCCCC/C=C\CCC/C=C/C(=O)SCCNC(=O)CCNC(=O)[C@H](O)C(C)(C)COP(=O)([O-])OP(=O)([O-])OC[C@H]1O[C@@H](N2C=NC3=C2N=CN=C3N)[C@H](O)[C@@H]1OP(=O)([O-])[O-]
- a reduced electron-transfer flavoprotein (MNXM2229; metacycM:ETF-Reduced), C13H13N4O2*, charge 0, SMILES [*]CN1C2=C(C=C(C)C(C)=C2)NC2=C1NC(=O)NC2=O
EC numbers: 1.3.8.8 (long-chain-acyl-CoA dehydrogenase)

The same reaction in each source database:
- MetaCyc RXN-17792: (7Z)-tetradecenoyl-CoA + an oxidized electron-transfer flavoprotein + H+ => (2E,7Z)-tetradec-2,7-enoyl-CoA + a reduced electron-transfer flavoprotein
- ModelSEED rxn45559: H+ + ETF-Oxidized + (7Z)-tetradec-7-enoyl-CoA = ETF-Reduced + (2E,7Z)-tetradecenoyl-CoA
